7,8-Dihydromethanopterin (cpd03523) in ModelSEED biochemistry

formula C30H40N6O16P, charge -3, mass 771.0; SMILES C[C@@H]1Nc2[nH]c(=N)[nH]c(=O)c2N=C1[C@@H](C)Nc1ccc(C[C@H](O)[C@H](O)[C@H](O)CO[C@H]2O[C@H](COP(=O)([O-])O[C@@H](CCC(=O)[O-])C(=O)[O-])[C@@H](O)[C@H]2O)cc1; InChIKey WTMBWYHMZCVPRJ-WJBIZLLUSA-K

Synonyms: 1-[4-({(1R)-1-[(7S)-2-amino-7-methyl-4-oxo-3,4,7,8-tetrahydropteridin-6-yl]ethyl}amino)phenyl]-1-deoxy-5-O-(5-O-{[(1S)-1,3-dicarboxylatopropoxy]phosphinato}-alpha-D-ribofuranosyl)-D-ribitol; DHMPT; DHMPT(3-); H2MPT; H2MPT(3-); dihydromethanopterin; dihydromethanopterin(3-)

KEGG C05927; MetaCyc CPD-10789; ChEBI 72788; BiGG h2mpt

Formed in:
- NADP + H4MPT <=> NADPH + H+ + 7,8-Dihydromethanopterin (rxn02430, EC 1.5.1.47)
- S-Adenosyl-L-methionine + monomethylated 7,8-dihydromethanoterin <=> S-Adenosyl-homocysteine + H+ + 7,8-Dihydromethanopterin (rxn10551)
- 2 S-Adenosyl-L-methionine + demethylated 7,8-dihydromethanopterin <=> 2 S-Adenosyl-homocysteine + 7,8-Dihydromethanopterin (rxn20815)
- NAD + H4MPT <=> NADH + H+ + 7,8-Dihydromethanopterin (rxn40164)
- H4MPT + Acceptor <=> 7,8-Dihydromethanopterin + Donor-H2 (rxn40752, EC 1.5.99.15)
- (S)-2-Hydroxyglutarate + 7,8-H2pterin-6-ylmethyl-l-(4-aminophenyl)-1-deoxy-5-[1-alpha -D- ribofuranosyl triphosphate]-D-ribitol => PPi + 7,8-Dihydromethanopterin (rxn42782)
- 2 S-Adenosyl-L-methionine + 6-hydroxymethyl dihydropterin + 2 5,10-Methylenetetrahydromethanopterin + Donor-H2 + 2 Lact-Coa <=> 2 L-Methionine + 2 5'-Deoxyadenosine + 2 7,8-Dihydromethanopterin + Acceptor + 2 Inactive-lactyl-Coa-dehydratases + 2-amino-6-[1-hydroxyethyl]-7-methyl-7,8-dihydropterin (rxn44185)
- H4MPT + NAD-P-OR-NOP <=> H+ + 7,8-Dihydromethanopterin + NADH-P-OR-NOP (rxn47358, EC 1.5.1.47)
- H4MPT + Sulfur-Acceptors <=> 2 H+ + 7,8-Dihydromethanopterin + Donor-H2 (rxn51607)
Consumed in:
- 7,8-Dihydromethanopterin + coenzyme ferredoxin 420-2 (reduced) <=> H4MPT + coenzyme ferredoxin 420-2 (oxidized) (rxn10540)
- 7,8-Dihydromethanopterin + 2 Donor-H2 <=> 2 H+ + H4MPT + 2 Acceptor (rxn20816)